KEGG_RNA_DEGRADATION
Arabidopsis thaliana, PlantGSEA

RNA degradation

Collection: other

Genes (48):
mtHsc70-1, AT5G18230, VIP3, AT5G38890, LSM1B, AT5G14580, LSM3B, SAD1, AT5G35910, AT1G02080, AT4G14990, ENO1, HSP60-2, AT3G46960, VCS, LSM3A, LSM8, XRN3, emb1644, EMB2763, AT3G45630, LOS2, AT1G80780, AT3G20800, RIF10,
RRP41, AT1G79090, LSM2, AT1G76630, DCP2, AT5G59460, ABCI19, AT3G46210, PAPS1, AT3G58560, HSP60, AT2G25355, AT1G07705, AT5G10960, LSM6A, MTR4, RRP4, EMB2816, AT3G61240, LSM6B, AT5G35430, AT3G07750, AT1G60080
